A KEGG ortholog group

Functional classification:
* KEGG Orthology (KO) > Brite Hierarchies > Protein families: signaling and cellular processes > Transporters
* Transporters > ABC transporters, eukaryotic type > ABCG (White) subfamily > ABCG2, 3 subgroups

Name of this ortholog: ATP-binding cassette, subfamily G (WHITE), eye pigment precursor transporter
KEGG ortholog K21396
Symbol: WHT

Genes in model organisms:
* Drosophila melanogaster (fruit fly): bw, w, st
* Caenorhabditis elegans (nematode): wht-1, wht-2, wht-3, wht-4, wht-5, wht-6, wht-7, wht-8

Cross-references:
* TC: 3.A.1.204

References:
* Mackenzie SM et al. Sub-cellular localisation of the white/scarlet ABC transporter to pigment granule membranes within the compound eye of Drosophila melanogaster. Genetica 108:239-52 (2000) doi:10.1023/A:1004115718597
* Sundaram P et al. Caenorhabditis elegans ABCRNAi transporters interact genetically with rde-2 and mut-7. Genetics 178:801-14 (2008) doi:10.1534/genetics.107.081588
* Pepling M and Mount SM. Sequence of a cDNA from the Drosophila melanogaster white gene. Nucleic Acids Res 18:1633 (1990) PMID:2109311
